Regulon: CTRG_01780 regulon
Organism: Candida tropicalis MYA 3404
Source: YEASTRACT+
Targets: 6 genes: 2 with DNA binding evidence, 4 with expression evidence, 0 with both
Sign: positive means that the factor raises the gene's expression
Systematic name: CTRG_01780
Product: KilA-N domain-containing transcriptional regulator EFH1

RT-PCR - wt vs mutant promoter sequence (direct evidence; PMID 27711197). Strain MYA-3404. Condition: Opaque cells. Genes positively regulated (1):
CTRG_01780

RT-PCR - wt vs mutant promoter sequence (direct evidence; PMID 27711197). Strain MYA-3404. Condition: Opaque cells. Genes negatively regulated (1):
CTRG_03345

RT-PCR - wt vs TF mutant (indirect evidence; PMID 29030879). Strain MYA-3404. Condition: Growth on Lee's GlcNAc medium, pH 8.5, 6h-8h, 25.C. Genes positively regulated (1):
CTRG_04296

RT-PCR - wt vs TF mutant (indirect evidence; PMID 29030879). Strain MYA-3404. Condition: Growth on Lee's GlcNAc medium, pH 4, 6h-8h, 25.C. Genes negatively regulated (2):
CTRG_03942, CTRG_04350

RT-PCR - wt vs TF mutant (indirect evidence; PMID 29030879). Strain MYA-3404. Condition: Growth on Lee's GlcNAc medium, pH 8.5, 6h-8h, 25.C. Genes negatively regulated (3):
CTRG_03942, CTRG_04350, CTRG_03710
